MNXR100049: GAproton symport transport

Reaction: PMF (MNXM01) [side 1] + 3,4,5-trihydroxybenzoate (MNXM670) [side 1] = PMF (MNXM01) [side 2] + 3,4,5-trihydroxybenzoate (MNXM670) [side 2]
Mass and charge balanced. Transport between compartments.
Compounds:
- PMF (MNXM01; mnx:PMF), H, charge 1, SMILES [H+]
- 3,4,5-trihydroxybenzoate (MNXM670; chebi:16918), C7H5O5, charge -1, SMILES O=C([O-])C1=CC(O)=C(O)C(O)=C1

The same reaction in each source database:
- BiGG GAt2pp (GAproton symport transport): H+ [cytosol] + Gallic acid [cytosol] = H+ [periplasm] + Gallic acid [periplasm]
- Rhea 36471: 3,4,5-trihydroxybenzoate(out) + H(+)(out) = 3,4,5-trihydroxybenzoate(in) + H(+)(in)
- ModelSEED rxn12798 (GA/proton symport transport; GAt2pp): H+ [outside] + Gallate [outside] = H+ [inside] + Gallate [inside]
